Kif3a (kinesin family member 3A)
Mus musculus, PhosphoSitePlus regulatory sites

Protein type: Microtubule-binding; Motor
UniProt: P28741

Modified sites with a known effect (4):
- T674 phosphorylation: MKLERPRtSKGKARP | process: autophagy, inhibited; signaling pathway regulation | note: mildly affects cilia length, Hedgehog signaling and autophagy | PMID 32935890
- S689 phosphorylation: KMGRRKRsAKPETVI | function: activity, induced; molecular association, regulation | protein binding: CDH2 (induced) | note: enhances N-cadhedrin transport and affects synapse formation | PMID 26335646
- T694 phosphorylation: KRSAKPEtVIDSLLQ | function: activity, induced; molecular association, regulation | protein binding: CDH2 (induced) | note: enhances N-cadhedrin transport and affects synapse formation | PMID 26335646
- S698 phosphorylation: KPETVIDsLLQ____ | function: activity, induced; molecular association, regulation | protein binding: CDH2 (induced) | note: enhances N-cadhedrin transport and affects synapse formation | PMID 26335646
